EC 2.4.1.B72: C-mannosyltransferase (BRENDA)
Reaction: transfers a D-mannosyl residue from dolichyl D-mannosyl phosphate to the tryptophan residue of a protein acceptor forming a C-C bond
Class: Transferases > Glycosyltransferases > Hexosyltransferases
Synonyms: C-mannosyltransferase, DPY-19, DPY19L3

Wang, L.W.; Leonhard-Melief, C.; Haltiwanger, R.S.; Apte, S.S. Post-translational modification of thrombospondin type-1 repeats in ADAMTS-like 1/punctin-1 by C-mannosylation of tryptophan (2009), J. Biol. Chem., 284, 30004-30015.
Organisms: Cricetulus griseus
Natural substrates and products: protein C-mannosylation is the attachment of alpha-mannopyranose to tryptophan via a C-C linkage. This post-translational modification typically occurs within the sequence motif WXXW, which is frequently present in thrombospondin type-1 repeats (TSRs). TSRs are especially numerous in and a defining feature of the ADAMTS superfamily. Predicted C-mannosylation sites in the ADAMTS superfamily, overview
Substrates and products: dolichyl D-mannosyl phosphate + ADAMTS-like 1 -> dolichyl phosphate + C-mannosylated ADAMTS-like 1 (purified recombinant tagged substrate. The substrate contains in thrombospondin type-1 repeats, two with predicted C-mannosylation sites, C-mannosylation of TSR1); dolichyl D-mannosyl phosphate + human punctin-1 -> dolichyl phosphate + C-mannosylated human punctin-1 (purified recombinant tagged substrate. C-mannosylation at Trp39 and Trp42 of a thrombospondin type-1 repeat containing the 36WDAWGPWSECSRTC49 sequence, identified by Tandem mass spectrometry (MS/MS) and MS/MS/MS analysis, TSR1 from punctin-1 carries C-mannosylation in close proximity to O-linked fucose); analysis of C-mannosylation sites an substrate recognition, mutational analysis, mass spectroscopy, and metabolic labeling, overview
Function: malfunction (no activity in CHO cell mutant cells Lec35.1); physiological function (the enzyme catalyzes post-translational modification of thrombospondin type-1 repeats in ADAMTS-like and punctin-1 by C-mannosylation of tryptophan)
Source tissue: CHO-K1 cell

Niwa, Y.; Suzuki, T.; Dohmae, N.; Simizu, S. Identification of DPY19L3 as the C-mannosyltransferase of R-spondin1 in human cells (2016), Mol. Biol. Cell, 27, 744-756.
Organisms: Homo sapiens
Protein: DPY19L3 (Q6ZPD9)
Natural substrates and products: DPY19L3 is the C-mannosyltransferase of Rspo1 at residue W156
Substrates and products: C-mannosylation of protein Rspo1, Rspo1 has two predicted C-mannosylation sites in the thrombospondin type 1 repeat TSR1, substrate structure, overview. Enzyme DPY19L3 selectively modified Rspo1 at residue W156 but not W153 based on mass spectrometry. Purified recombinant Rspo1 protein from the conditioned medium of overexpressing HT1080-Rspo1-MH cells
Function: malfunction (knockdown of DPY19L3 inhibits the secretion of Rspo1. Lec15.2 cells lack dolichol-phosphate-mannose synthesis activity); physiological function (DPY19L3-mediated C-mannosylation of Rspo1 at W156 is required for its secretion. R-spondin1 (Rspo1) is a secreted protein that enhances Wnt signaling, which has crucial functions in embryonic development and several cancers. C-mannosylation is a posttranslational modification of the first tryptophan residue in the consensus sequence W-X-X-W/C (in which X represents any amino acid) by an endoplasmic reticulum-localized enzyme. C-mannosylation is important for proteinprotein interactions. Enhancement of canonical Wnt signaling by Rspo1 is regulated by C-mannosylation)
Source tissue: Lec15.2 cells lack dolichol-phosphate-mannose synthesis activity
Variants: enzyme knockdown by siRNA
Cloning: recombinant expression in S2 cells, coexpression with substrate Rspo1
Purification: recombinant enzyme, coexpressed with substrate Rspo1, by heparin and nickel affinity chromatography
Names used: C-mannosyltransferase; DPY19L3

Buettner, F.F.; Ashikov, A.; Tiemann, B.; Lehle, L.; Bakker, H. C. elegans DPY-19 is a C-mannosyltransferase glycosylating thrombospondin repeats (2013), Mol. Cell, 50, 295-302.
Organisms: Caenorhabditis elegans
Protein: dpy-19 (P34413) (gene dpy-19)
Natural substrates and products: dolichyl D-mannosyl phosphate + MIG-21 protein -> dolichyl phosphate + C-mannosylated MIG-21 protein (C-mannosylation at a tryptophan residue); dolichyl D-mannosyl phosphate + UNC-5 protein -> dolichyl phosphate + C-mannosylated UNC-5 protein (C-mannosylation at a tryptophan residue); cell surface receptors MIG-21 and UNC-5 are acceptor substrates of enzyme DPY-19
Substrates and products: dolichyl D-mannosyl phosphate + WAKW -> dolichyl phosphate + ? (in vitro assay using radiolabeled donor substrate and a synthetic acceptor peptide WAKW, which forms the minimal acceptor substrate); C-mannosylation of tryptophan residues is an endoplasmic reticulum localized, DPY-19 enzyme-catalyzed reaction using the lipid-linked glycoside dolichol-phosphate-mannose as the donor substrate
Metals and ions: Mg2+ (required)
Function: evolution (DPY-19 exhibits topological and sequential homology to the N-glycan oligosaccharyltransferase, highlighting an evolutionary link between N- and C-glycosylation. The enzyme is related to the OST family involved in N-glycosylation); malfunction (identical Q neuroblast migration phenotypes of dpy-19 and mig-21 mutants); among the different types of protein glycosylation, C-mannosylation of tryptophan residues stands out because of the unique linkage formed between sugar and protein. Instead of the typical O- or N-glycosidic linkage, a C-C bond is used for attachment of a single mannose. C-mannose is characteristically found in thrombospondin type 1 repeats and in the WSXWS motif of type I cytokine receptors; physiological function (Caenorhabditis elegans surface receptors MIG-21 and UNC-5 are acceptor substrates of DPY-19, and C-mannosylation is essential for the secretion of soluble MIG-21)
Localisation: endoplasmic reticulum; membrane (transmembrane protein, membrane topology prediction and spacing between transmembrane domains of DPY-19, overview)
pH optimum: 7.5 (assay at)
Temperature optimum: 28 °C (assay at)
Cloning: gene dpy-19, recombinant expression in Drosophila melanogaster S2 cells, coexpression with receptor proteins UNC-5 or MIG-21
Names used: C-mannosyltransferase; DPY-19

Niwa, Y.; Nakano, Y.; Suzuki, T.; Yamagishi, M.; Otani, K.; Dohmae, N.; Simizu, S. Topological analysis of DPY19L3, a human C-mannosyltransferase (2018), FEBS J., 285, 1162-1174 .
Organisms: Homo sapiens
Protein: DPY19L3 (Q6ZPD9)
Function: the C-terminal luminal region of DPY19L3 is important for the C-mannosyltransferase activity, while N-glycosylations are not; physiological function (enzyme DPY19L3 is a C-mannosyltransferase of R-spondin1 in human cells. DPY19L3 is predicted to be a multipass transmembrane protein that localizes to the endoplasmic reticulum (ER))
Localisation: endoplasmic reticulum membrane (a multipass transmembrane protein. DPY19L3 comprises 11 transmembrane regions and two re-entrant loops with the N- and C-terminal ends facing the cytoplasm and ER lumen, respectively. Determination of ER membrane topology of DPY19L3 by redox-sensitive luciferase (Gaussia luciferase, Gluc) assay, overview)
Source tissue: HT-1080 cell
Post-translational modification: glycoprotein (DPY19L3 has four predicted N-glycosylation sites, DPY19L3 is N-glycosylated at Asn118 and Asn704 but not Asn319 and Asn439. N-glycosylations of DPY19L3 do not play any roles for its enzymatic activity)
Variants: E206N (site-directed mutatgenesis, the mutation of DPY19L3, resulting in the N-glycosylation consensus sequence (206NFT208), does not induce N-glycosylation, confirming the region is certainly a cytoplasmic region); DPY19L3 has a splice variant, called isoform2, which lacks exons 16-19 and retains part of the intron sequence, resulting in a 542-amino-acid protein. Based on our topological model, isoform2 lacks the C-terminal luminal region of DPY19L3. Topological prediction of isoform2 is almost similar to wild-type DPY19L3, but the last transmembrane (TM) region of wild-type DPY19L3 is changed to re-entrant loop (RL), resulting in the C-terminus of isoform2 is predicted to localize cytoplasm. By redox-sensitive luciferase assay, the C-terminus of isoform2 has high Gaussia luciferase activity, as does this segment of DPY19L3, demonstrating the C-terminus of isoform2 is localized to ER lumen. Furthermore, isoform2 is localized in the ER similar to wild-type DPY19L3; N118Q (site-directed mutagenesis of the N-glycosylation site); N118Q/N704Q (site-directed mutagenesis of N-glycosylation sites); N319Q (site-directed mutagenesis of a potential N-glycosylation site); N439Q (site-directed mutagenesis of a potential N-glycosylation site); N704Q (site-directed mutagenesis of the N-glycosylation site)
Cloning: transient recombinant expression of wild-type and mutant enzymes in Drosophila melanogaster S2 cells or HEK-293T cells fused to Gaussia luciferase or tagged with myc or myc-His6 tags, quantitative RT-PCR expression analysis
Purification: recombinant wild-type and mutant enzymes from Drosophila melanogaster S2 cells by nickel affinity chromatography
Names used: Dpy-19-like protein 3 (UniProt); DPY19L3; protein dpy-19 homolog 3 (UniProt)

Hoppe, C.M.; Albuquerque-Wendt, A.; Bandini, G.; Leon, D.R.; Shcherbakova, A.; Buettner, F.F.R.; Izquierdo, L.; Costello, C.E.; Bakker, H.; Routier, F.H. Apicomplexan C-mannosyltransferases modify thrombospondin type I-containing adhesins of the TRAP family (2018), Glycobiology, 28, 333-343 .
Organisms: Caenorhabditis elegans, Plasmodium falciparum, Toxoplasma gondii, Toxoplasma gondii ATCC 50861, Toxoplasma gondii VEG
Protein: dpy-19 (P34413) [Caenorhabditis elegans]; PF3D7_0806200 (C0H4S1) [Plasmodium falciparum]; TGVEG_280400 (B9QPM1) [Toxoplasma gondii, Toxoplasma gondii ATCC 50861, Toxoplasma gondii VEG]
Natural substrates and products: the enzyme can transfer mannose to adhesive thrombospondin type 1 repeats (TSRs) and type I cytokine receptors. Enzyme Dpy19 of Caenorhabditis elegans can transfer mannose to a short WXXW peptide [Caenorhabditis elegans]; the micronemal adhesin thrombospondin-related anonymous protein (TRAP) is C-hexosylated in Plasmodium falciparum sporozoites. When expressed in a mammalian cell line deficient in C-mannosylation, the Plasmodium falciparum Dpy19 homologue is able to modify TSR domains of the micronemal adhesins TRAP/MIC2 family involved in parasite motility and invasion. In vitro, the apicomplexan enzyme can transfer mannose to a WXXWXXC peptide but, in contrast to Caenorhabditis elegans or mammalian C-mannosyltransferases, is inactive on a short WXXW peptide [Plasmodium falciparum]; the micronemal protein MIC2 secreted by Toxoplasma gondii tachyzoites is C-hexosylated. When expressed in a mammalian cell line deficient in C-mannosylation, the Toxoplasma gondii Dpy19 homologue is able to modify TSR domains of the micronemal adhesins TRAP/MIC2 family involved in parasite motility and invasion. In vitro, the apicomplexan enzyme can transfer mannose to a WXXWXXC peptide but, in contrast to Caenorhabditis elegans or mammalian C-mannosyltransferases, is inactive on a short WXXW peptide. MIC2 secreted by Toxoplasma tachyzoites is C-mannosylated [Toxoplasma gondii, Toxoplasma gondii VEG, Toxoplasma gondii ATCC 50861]
Substrates and products: Ac-WAEW-NH2 peptide + GDP-mannose -> ? [Caenorhabditis elegans, Plasmodium falciparum, Toxoplasma gondii, Toxoplasma gondii VEG, Toxoplasma gondii ATCC 50861]; Ac-WAEWGEC-NH2 peptide + GDP-mannose -> ? [Caenorhabditis elegans, Plasmodium falciparum, Toxoplasma gondii, Toxoplasma gondii VEG, Toxoplasma gondii ATCC 50861]
Metals and ions: Mg2+ (required) [Caenorhabditis elegans, Plasmodium falciparum, Toxoplasma gondii]; Mn2+ (required) [Caenorhabditis elegans, Plasmodium falciparum, Toxoplasma gondii]
Inhibitors (-): Amphomycin [Plasmodium falciparum, Toxoplasma gondii]
Function: malfunction (a DPY-19 mutant shows a dumpy phenotype and a defect in Q neuroblast migration) [Caenorhabditis elegans]; physiological function (apicomplexan C-mannosyltransferases modify thrombospondin type I-containing adhesins of the TRAP family) [Caenorhabditis elegans]; physiological function (apicomplexan C-mannosyltransferases modify thrombospondin type I-containing adhesins of the TRAP family. Plasmodium falciparum Dpy19 is a C-mannosyltransferase) [Plasmodium falciparum]; physiological function (apicomplexan C-mannosyltransferases modify thrombospondin type I-containing adhesins of the TRAP family. Toxoplasma gondii Dpy19 is a C-mannosyltransferase) [Toxoplasma gondii]
Localisation: microsome [Caenorhabditis elegans, Plasmodium falciparum, Toxoplasma gondii]
Source tissue: tachyzoite [Toxoplasma gondii]
pH optimum: 7.5 (assay at) [Caenorhabditis elegans, Plasmodium falciparum, Toxoplasma gondii]
Temperature optimum: 37 °C (assay at) [Caenorhabditis elegans, Plasmodium falciparum, Toxoplasma gondii]
Cloning: gene dpy19, recombinant enzyme expression in DPY19L1/L3/L4- CHO cells [Caenorhabditis elegans, Plasmodium falciparum, Toxoplasma gondii]
Names used: DPY-19 [Caenorhabditis elegans, Plasmodium falciparum, Toxoplasma gondii]; Dpy-19-like C-mannosyltransferase (UniProt) [Plasmodium falciparum]; dpy19 [Caenorhabditis elegans, Plasmodium falciparum, Toxoplasma gondii]; Dumpy-19 protein homologue (UniProt) [Toxoplasma gondii]; protein dumpy-19 (UniProt) [Caenorhabditis elegans]

Lopez-Gutierrez, B.; Cova, M.; Izquierdo, L. A Plasmodium falciparum C-mannosyltransferase is dispensable for parasite asexual blood stage development (2019), Parasitology, 146, 1767-1772 .
Organisms: Plasmodium falciparum
Protein: PF3D7_0806200 (C0H4S1) (1.2B line)
Substrates and products: several thrombospondin type 1 repeat (TSR) domain-containing proteins of Plasmodium falciparum can be C-mannosylated in vivo
Function: evolution (Plasmodium falciparum DPY19 exhibits a different acceptor specificity than the mammalian enzymes); malfunction (Pf DPY19 gene disruption is not associated with a growth phenotype, not even under endoplasmic reticulum-stressing conditions that could impair protein folding); physiological function (Plasmodium falciparum C-mannosyltransferase (Pf DPY-19) is demonstrated to modify thrombospondin type 1 repeat (TSR) domains in vitro, exhibiting a different acceptor specificity than their mammalian counterparts. The Plasmodium falciparum C-mannosyltransferase is dispensable for parasite asexual blood stage development)
Variants: CRISPR/Cas9 technology is used to generate a Pf DPY19 null mutant. Pf DPY19 gene disruption is not associated with a growth phenotype, not even under endoplasmic reticulum-stressing conditions that could impair protein folding
Names used: Dpy-19-like C-mannosyltransferase (UniProt); Pf DPY-19; PF3D7_0806200 (locus name)

Shcherbakova, A.; Tiemann, B.; Buettner, F.F.; Bakker, H. Distinct C-mannosylation of netrin receptor thrombospondin type 1 repeats by mammalian DPY19L1 and DPY19L3 (2017), Proc. Natl. Acad. Sci. USA, 114, 2574-2579 .
Organisms: Caenorhabditis elegans, Mus musculus
Protein: dpy-19 (P34413) [Caenorhabditis elegans]; Dpy19l4 (A2AJQ3), Dpy19l1 (A6X919), Dpy19l3 (Q71B07) [Mus musculus]
Natural substrates and products: C-mannosylation is initially described as a modification of the first tryptophan in the WxxW consensus sequence, but is also observed on tryptophans that are not part of this motif. In addition to WxxW, WxxC is also considered to be a consensus sequence for C-mannosylation [Caenorhabditis elegans]; mammalian C-mannosyltransferases DPY19L1 and DPY19L3 do not have a dual WxxW/C recognition motif, but are active C-mannosyltransferases with distinct substrate specificities [Mus musculus]
Substrates and products: no activity by DPY19L4 isozyme on murine UNC5A [Mus musculus]; the single Caenorhabditis elegans C-mannosyltransferase DPY-19 mannosylates the first two tryptophans of a WxxWxxW motif [Caenorhabditis elegans]; UNC5A + GDP-mannose -> C-mannosyl-UNC5A + GDP (C-mannosylation of murine UNC5A) [Caenorhabditis elegans]; UNC5A + GDP-mannose -> C-mannosyl-UNC5A + GDP (C-mannosylation of murine UNC5A, DPY19L1 can C-mannosylate the first two tryptophans in the WxxWxxWxxC sequence of UNC5A TSRs) [Mus musculus]; UNC5A + GDP-mannose -> C-mannosyl-UNC5A + GDP (C-mannosylation of murine UNC5A, DPY19L3 mannosylates the third tryptophan of this sequence and might require a WxxC motif) [Mus musculus]
Function: evolution (isozyme DPY19L1 activity is conserved in mammals and Caenorhabditis elegans, whereas DPY19L3 has acquired another activity, mannosylation of W3 of the WxxWxxWxxC motif in TSRs. DPY19L1 and DPY19L3 act on the first two and the third tryptophan, respectively) [Mus musculus]; malfunction (inactivation of DPY19L1 but not DPY19L3 strongly reduces the secretion of UNC5A TSRs and leads to the accumulation of the membrane bound protein in the endoplasmmic reticulum) [Mus musculus]; physiological function (mannosylation by DPY19L1 but not DPY19L3 is required for transport of UNC5A from the endoplasmic reticulum to the cell surface. The importance of C-mannosylation for protein secretion might reflect a function in protein folding) [Mus musculus]; physiological function (the importance of C-mannosylation for protein secretion might reflect a function in protein folding) [Caenorhabditis elegans, Mus musculus]
Cloning: gene dpy19, recombinant enzyme expression in Drosophila melanogaster S2 cells [Caenorhabditis elegans]; gene Dpy19l1, using CRISPR-Cas9 mutagenesis, Chinese hamster ovary (CHO) single knockout cells are generated as well as a triple knockout lacking DPY19L1, -L3, and -L4, and the respective mouse enzymes are reintroduced in the cells. Transient expression of C-terminal V5-tagged UNC5A in CHO cell single knockouts of DPY19L1, -L3, and -L4. Overexpression of DPY19L1 results in detection of TSR1 peptides with a maximum of two C-mannoses [Mus musculus]; gene Dpy19l3, using CRISPR-Cas9 mutagenesis, Chinese hamster ovary (CHO) single knockout cells are generated as well as a triple knockout lacking DPY19L1, -L3, and -L4, and the respective mouse enzymes are reintroduced in the cells. Transient expression of C-terminal V5-tagged UNC5A in CHO cell single knockouts of DPY19L1, -L3, and -L4. The ratio of this C-mannosylated peptide to the nonmannosylated peptide is higher in cells overexpressing DPY19L3 than in wild-type cells [Mus musculus]; gene Dpy19l4, using CRISPR-Cas9 mutagenesis, Chinese hamster ovary (CHO) single knockout cells are generated as well as a triple knockout lacking DPY19L1, -L3, and -L4, and the respective mouse enzymes are reintroduced in the cells. Transient expression of C-terminal V5-tagged UNC5A in CHO cell single knockouts of DPY19L1, -L3, and -L4 [Mus musculus]
Names used: dpy19 [Caenorhabditis elegans]; DPY19L1 [Mus musculus]; DPY19L3 [Mus musculus]; DPY19L4 [Mus musculus]; dumpy-19 [Caenorhabditis elegans]